MNXR123531: cis-keto-meroacyl-AMP transferase

Reaction: a cis-keto-C60-meroacyl-adenylate + polyketide synthase PKS13 + 2-carboxyhexacosanoyl-CoA = CO2 + a 3-oxo-C86-cis-keto-mycolate-[pks13] + CoA + AMP
Not balanced or not checked.
Compounds:
- a cis-keto-C60-meroacyl-adenylate (MNXM11198; metacycM:CPD1G-360), C70H127N5O9P, charge -1, SMILES CCCCCCCCCCCCCCCCCCC(C)C(=O)CCCCCCCCCCCCCCCCC1CC1CCCCCCCCCCCCCCCCCCCC(=O)OP(=O)([O-])OC[C@H]1O[C@@H](N2C=NC3=C(N)N=CN=C32)[C@H](O)[C@@H]1O
- polyketide synthase PKS13 (MNXM145874; metacycM:Polyketide-synthase-PKS13), H4*, charge 0, SMILES [H][*]([H])([H])[H]
- 2-carboxyhexacosanoyl-CoA (MNXM5459; chebi:83578), C48H81N7O19P3S, charge -5, SMILES CCCCCCCCCCCCCCCCCCCCCCCCC(C(=O)[O-])C(=O)SCCNC(=O)CCNC(=O)[C@H](O)C(C)(C)COP(=O)([O-])OP(=O)([O-])OC[C@H]1O[C@@H](N2C=NC3=C2N=CN=C3N)[C@H](O)[C@@H]1OP(=O)([O-])[O-]
- CO2 (MNXM13; chebi:16526), CO2, charge 0, SMILES O=C=O
- a 3-oxo-C86-cis-keto-mycolate-[pks13] (MNXM725954; metacycM:3-oxo-C86-cis-keto-mycolate-pks13), C86H165O3*, charge 0, SMILES [*]C(=O)C(CCCCCCCCCCCCCCCCCCCCCCCCCC)C(=O)CCCCCCCCCCCCCCCCCC1CC1CCCCCCCCCCCCCCCCC(=O)C(C)CCCCCCCCCCCCCCCCCC
- CoA (MNXM727276; chebi:57287), C21H32N7O16P3S, charge -4, SMILES CC(C)(COP(=O)([O-])OP(=O)([O-])OC[C@H]1O[C@@H](N2C=NC3=C2N=CN=C3N)[C@H](O)[C@@H]1OP(=O)([O-])[O-])[C@@H](O)C(=O)NCCC(=O)NCCS
- AMP (MNXM728294; chebi:456215), C10H12N5O7P, charge -2, SMILES NC1=NC=NC2=C1N=CN2[C@@H]1O[C@H](COP(=O)([O-])[O-])[C@@H](O)[C@H]1O
EC numbers: 2.3.1

The same reaction in each source database:
- MetaCyc RXN1G-296 (cis-keto-meroacyl-AMP transferase): a cis-keto-C60-meroacyl-adenylate + 2-carboxycerotoyl-CoA + polyketide synthase PKS13 => a 3-oxo-C86-cis-keto-mycolate-[pks13] + CO2 + coenzyme A + AMP
